Vitamin A metabolic pathway with key retinoid metabolite structures and eznymes contributing to the specific steps of atRA biosynthesis
Analysis of Vitamin A and Retinoids in Biological Matrices. Lindsay C. Czuba, et al. Methods Enzymol. ;637:309-340. PMC7323900, F1

Automatic matches of the figure's words to Homo sapiens gene names (unchecked): RALB, RALA
